SynGO synapse annotation of Mapk8
Organism: Mus musculus
Type: Gene Ontology causal activity model
Rationale: c-Jun N-terminal kinase (JNK)1-/--deficient mice lack mGluR-LTD in the hippocampal CA1 region. Also, LTD induced by PP-LFS (paired pulses separated by 50ms were delivered at low frequency 1Hz for 15min in the presence of the NMDAR antagonist D-AP-5) was strongly reduced.. Experimental description: M&M: JNK1-/- mice and control wild-type (WT) mice were of the C57B6/129 genetic background

Annotated activities:
1. activity of Mapk8 [field potential recording, knockout: PMID 17284179]
   part of: modulation of chemical synaptic transmission (occurs in Schaffer collateral - CA1 synapse) [PMID 17284179]

Gene products: Mapk8